o-Cresol (cpd01087) in ModelSEED biochemistry

formula C7H8O, charge 0, mass 108.0; SMILES Cc1ccccc1O; InChIKey QWVGKYWNOKOFNN-UHFFFAOYSA-N

Synonyms: 1-hydroxy-2-methylbenzene; 2-Hydroxytoluene; 2-cresol; 2-hydroxy-1-methylbenzene; 2-hydroxytoluene; 2-methylphenol; o-Kresol; o-Methylphenol

KEGG C01542; MetaCyc CPD-109; ChEBI 28054

Formed in:
- NADPH + O2 + H+ + Toluol => H2O + NADP + o-Cresol (rxn02540, EC 1.14.13.7)
- NADH + O2 + H+ + Toluol => H2O + NAD + o-Cresol (rxn27335, EC 1.14.13.-)
- O2 + 2-methylanisole + reduced [NADH--hemoprotein reductase] <=> H2O + Formaldehyde + H+ + o-Cresol + oxidized [NADH--hemoprotein reductase] (rxn54290)
Consumed in:
- NADPH + O2 + H+ + o-Cresol => H2O + NADP + 3-Methylcatechol (rxn02577, EC 1.14.13.7)
- NADH + O2 + H+ + o-Cresol => H2O + NAD + 3-Methylcatechol (rxn20470, EC 1.14.13.-)